MNXR201731: reaction in the MetaNetX namespace

Reaction: diphosphate (MNXM11) + (E)-feruloyl-AMP (MNXM1377713) = H(+) (MNXM1) + ATP (MNXM3) + (E)-ferulate (MNXM573)
Mass and charge balanced.
Compounds:
- diphosphate (MNXM11; chebi:33019), HO7P2, charge -3, SMILES [H]OP(=O)([O-])OP(=O)([O-])[O-]
- (E)-feruloyl-AMP (MNXM1377713; chebi:192350), C20H21N5O10P, charge -1, SMILES COC1=CC(/C=C/C(=O)OP(=O)([O-])OC[C@H]2O[C@@H](N3C=NC4=C3N=CN=C4N)[C@H](O)[C@@H]2O)=CC=C1O
- H(+) (MNXM1; mnx:PROTON), H, charge 1, SMILES [H+]
- ATP (MNXM3; chebi:30616), C10H12N5O13P3, charge -4, SMILES NC1=NC=NC2=C1N=CN2[C@@H]1O[C@H](COP(=O)([O-])OP(=O)([O-])OP(=O)([O-])[O-])[C@@H](O)[C@H]1O
- (E)-ferulate (MNXM573; chebi:29749), C10H9O4, charge -1, SMILES COC1=CC(/C=C/C(=O)[O-])=CC=C1O

The same reaction in each source database:
- Rhea 72439: (E)-ferulate + ATP + H(+) = (E)-feruloyl-AMP + diphosphate
